Relations of Homo sapiens CYP2J2 in Comparative Toxicogenomics Database, through Pathway Commons
This database curates links between chemicals and genes. Its gene-to-gene pairs are inferred by rule, often only because both genes are linked to the same chemical, so the cited papers may not show a direct effect.

CYP2J2 controls consumption of 4-hydroxynon-2-enal [PMID 21766881]; 5-Hydroxythalidomide [PMID 24350712]; Cannabichromene [PMID 29689453]; Cannabinol [PMID 29689453]; Delta(9)-tetrahydrocannabinol [PMID 29689453]; Ebastine [PMID 12386130, 15861034, 17162467]; Terfenadine [PMID 24021950]; anandamide [PMID 29689453]; astemizole [PMID 12386130, 15861034, 17162467]; cannabidiol [PMID 29689453]; cannabigerol [PMID 29689453]; clozapine [PMID 18809730]; delta8-THC [PMID 29689453]; pomalidomide [PMID 24350712].
CYP2J2 controls production of 4-hydroxynon-2-enoic acid [PMID 21766881]; N-desmethylclozapine [PMID 18809730].
CYP2J2 has its expression controlled by PPARA [PMID 19710929].
CYP2J2 is affected by 17beta-estradiol [PMID 19619570]; 2,3,7,8-tetrachlorodibenzodioxine [PMID 19619570, 21632981, 26238291]; 2,6-di-tert-butyl-4-methylphenol [PMID 24021950]; Azelnidipine [PMID 30965050]; Cannabichromene [PMID 29689453]; Cannabinol [PMID 29689453]; Delapril hydrochloride [PMID 30965050]; Delta(9)-tetrahydrocannabinol [PMID 29689453]; Ebastine [PMID 12386130, 12851038]; NADP [PMID 30965050]; Nilvadipine [PMID 30965050]; Nisoldipine [PMID 30965050]; Rosiglitazone [PMID 24021950]; Salvianolic acid A [PMID 29689254]; Salvianolic acid C [PMID 29689254]; Terfenadine [PMID 12851038, 19289568]; aldehyde [PMID 25014914]; all-trans-retinoic acid [PMID 16985168, 23724009]; alpha-naphthoflavone [PMID 12851038]; amiodarone [PMID 19774075]; amlodipine [PMID 30965050]; arachidonic acid [PMID 12386130]; atrazine [PMID 22378314]; barnidipine [PMID 30965050]; benidipine [PMID 30965050].
CYP2J2 is affected by benzo[a]pyrene [PMID 20106945, 22316170, 26238291, 32234424]; beta-naphthoflavone [PMID 32858204]; bezafibrate [PMID 29960002]; bis(2-ethylhexyl) phthalate [PMID 28412506]; bisphenol A [PMID 31601247]; butanal [PMID 26079696]; butylated hydroxyanisole [PMID 24021950]; cannabidiol [PMID 29689453]; cannabigerol [PMID 29689453]; cilnidipine [PMID 30965050]; copper(II) sulfate [PMID 19549813]; cyclosporin A [PMID 20106945, 25562108]; danazol [PMID 29689254, 30965050]; delta8-THC [PMID 29689453]; doxorubicin [PMID 29803840]; efonidipine hydrochloride [PMID 30965050]; felodipine [PMID 30965050]; fenofibrate [PMID 29960002]; gemfibrozil [PMID 29960002]; ketoconazole [PMID 12851038]; manidipine [PMID 30965050]; methylarsonous acid [PMID 22108045]; nicardipine [PMID 30965050]; nifedipine [PMID 30965050]; nitrendipine [PMID 30965050].
CYP2J2 is affected by paracetamol [PMID 29067470]; pentanal [PMID 26079696]; perfluorooctanoic acid [PMID 32588087]; pirinixic acid [PMID 19710929, 29960002]; prochloraz [PMID 20035023]; propanal [PMID 26079696]; quercetin [PMID 21632981]; quinapril hydrochloride [PMID 30965050]; rifampicin [PMID 33263786]; sodium arsenite [PMID 21281968, 29301061, 34032870]; telmisartan [PMID 30965050]; tranylcypromine [PMID 12851038]; troglitazone [PMID 12851038]; urethane [PMID 28818685]; valproic acid [PMID 28001369, 29154799].